Reaction: 5D-(5/6)-5-C-(Hydroxymethyl)-2,6-dihydroxy-2-cyclohexen-1-one (MNXM1371642) + 4-nitroaniline (MNXM2087) = 4-nitrophenyl-3-ketovalidamine (MNXM4694)
Mass and charge balanced.
Compounds:
- 5D-(5/6)-5-C-(Hydroxymethyl)-2,6-dihydroxy-2-cyclohexen-1-one (MNXM1371642; seedM:cpd02925), C7H10O4, charge 0, SMILES O=C1CC[C@@H](CO)[C@H](O)C1=O
- 4-nitroaniline (MNXM2087; chebi:17064), C6H6N2O2, charge 0, SMILES NC1=CC=C([N+](=O)[O-])C=C1
- 4-nitrophenyl-3-ketovalidamine (MNXM4694; chebi:15984), C13H16N2O6, charge 0, SMILES O=C1[C@@H](O)[C@@H](NC2=CC=C([N+](=O)[O-])C=C2)C[C@H](CO)[C@H]1O

The same reaction in each source database:
- ModelSEED: p-Nitrophenyl-3-ketovalidamine = p-Nitroaniline + 5D-(5/6)-5-C-(Hydroxymethyl)-2,6-dihydroxy-2-cyclohexen-1-one

Names: 4-Nitrophenyl-3-ketovalidamine 4-nitroaniline-lyase; 3-ketovalidoxylamine A C-N-lyase; 3-ketovalidoxylamine C-N-lyase; 4-nitrophenyl-3-ketovalidamine 4-nitroaniline-lyase; 4-nitrophenyl-3-ketovalidamine 4-nitroaniline-lyase [5-D-(5/6)-5-C-(hydroxymethyl)-2,6-dihydroxycyclohex-2-en-1-one-forming]; R04367; p-nitrophenyl-3-ketovalidamine p-nitroaniline lyase
EC numbers: 4.3.3.1 (3-ketovalidoxylamine C-N-lyase)
Source identifiers: ModelSEED rxn03032
MetaNetX MNXR197918
